SynGO synapse annotation of Gabrb2
GO-CAM causal activity model. Organism: Mus musculus.
Rationale: Fig.2: "Immunogold analysis of GABAAR α1 and β2 subunit at VP inhibitory synapses in control and stargazer mice." - "Likewise, the average density of gold label for the β2 subunit per μm PSD length was 6.40 ± 0.24 for controls and 9.33 ± 0.37 for the stargazer mice, representing a 45.7% increase (Fig. 2D)' - Based on the known transmembrane topology of the protein, the "integral component of ... membrane" term was chosen.. Experimental description: "Immunogold analysis of GABAAR α1 and β2 subunit at VP inhibitory synapses in control and stargazer mice."
Gene products: Gabrb2

Annotated activities:
1. activity of Gabrb2 [electron microscopy, immunodetection assay: PMID 26297893]
   occurs in: postsynaptic specialization membrane (part of GABA-ergic synapse (part of dorsal plus ventral thalamus)) [PMID 26297893]